TRIM24 (Homo sapiens): relations recorded in PhosphoSitePlus

TRIM24 has its phosphorylation controlled by ATM [PMID 17525332, 18669648, 19276368, 19664995, 20044836, 20068231 and 11 more].